SLC27A1 (Homo sapiens): relations recorded in Comparative Toxicogenomics Database

SLC27A1 is affected by 2,3,7,8-tetrachlorodibenzodioxine [PMID 21570461, 22539624, 22574217]; 4,4'-sulfonyldiphenol [PMID 34186270]; 5-aza-2'-deoxycytidine [PMID 23300844]; 9-cis-retinoic acid [PMID 10777552]; Aflatoxin B2 alpha [PMID 30157460]; FR900359 [PMID 37730182]; GW 4064 [PMID 30611723]; GW 7647 [PMID 30611723]; N(alpha)-methyl-L-tryptophan [PMID 31054353]; Rosiglitazone [PMID 15619071, 17148569, 20723549, 23166672, 23322813, 29910772 and 1 more]; aflatoxin B1 [PMID 30157460]; arsenite(3-) [PMID 23974009]; bisphenol A [PMID 21932408, 24768697, 27178563, 29275510, 34186270]; calcitriol [PMID 21592394]; cisplatin [PMID 23300844, 27392435]; copper(II) sulfate [PMID 19549813]; doxorubicin [PMID 19915844, 29803840]; farnesol [PMID 30611723]; ivermectin [PMID 32959892]; lead(0) [PMID 19921347, 28903495]; methotrexate [PMID 17400583]; nickel atom [PMID 24768652, 25583101]; oleic acid [PMID 30611723]; perfluorooctanoic acid [PMID 32790152]; silicon dioxide [PMID 25895662].
SLC27A1 is affected by sodium dodecyl sulfate [PMID 31734321]; sulfluramid [PMID 35337807]; temozolomide [PMID 31758290]; testosterone [PMID 21592394]; trichostatin A [PMID 28542535]; urethane [PMID 28818685]; valproic acid [PMID 24489787, 25979313, 29154799, 29501571]; zoledronic acid [PMID 20977926].